an anthraniloyl-[AntG acyl-carrier protein] (cpd48599) in ModelSEED biochemistry

formula C21H31N4O9PR2S, charge 0; SMILES *[NH2+][C@@H](COP(=O)([O-])OCC(C)(C)[C@@H](O)C(=O)NCCC(=O)NCCSC(=O)c1ccccc1N)C(*)=O

MetaCyc Anthraniloyl-AntG

Formed in:
- ATP + Anthranilate + a holo [AntG acyl-carrier protein] <=> PPi + AMP + an anthraniloyl-[AntG acyl-carrier protein] (rxn57973)
Consumed in:
- NADPH + O2 + 2 H+ + an anthraniloyl-[AntG acyl-carrier protein] <=> H2O + NADP + a 1,2-epoxyanthraniloyl-[AntG acyl-carrier protein] (rxn57572)